Drug: Rolofylline (USAN)
KEGG drug D08989

[Properties]
  Formula: C20H28N4O2
  Exact mass: 356.2212
  Mol weight: 356.46

[Efficacy]
  Diuretic, Adenosine A1 receptor antagonist

[Targets]
  ADORA1

[Pathways of the targets]
  Neuroactive ligand-receptor interaction (hsa04080)

[Interactions]
  DDI search

[Class]
  Respiratory system agent
  DG01616  Xanthine derivative
  DG01614  Xanthine-type vasodilator

[Classification]
  Drug groups > Respiratory system agent > DG01616  Xanthine derivative > DG01614  Xanthine-type vasodilator
  Target-based classification of drugs > G Protein-coupled receptors > Rhodopsin family > Adenosine > ADORA1

[Comment]
  Treatment of heart of failure in patients with renal impairment undergoing diuresis

[Cross-references]
  CAS: 136199-02-5
  PubChem: 96025672
  LigandBox: D08989
  NIKKAJI: J467.480D
